Pathway figure: Model for Rrp1 regulation of chitobiose metabolism in B
Paper: Study of the Response Regulator Rrp1 Reveals Its Regulatory Role in Chitobiose Utilization and Virulence of Borrelia burgdorferi. Ching Wooen Sze, et al. Infect Immun. 2013 May;81(5):1775-1787. PMC3647990, F9
Automatic matches of the figure's words to Homo sapiens gene names (unchecked): MAL, HK1, RRP1

Caption: Model for Rrp1 regulation of chitobiose metabolism in B. burgdorferi. During the feeding process, certain host factors or chitobiose or both serve as a ligand(s) to activate the histidine kinase, Hk1, leading to phosphorylation of the response regulator, Rrp1. Phosphorylated Rrp1 activates BosR (the oxidative stress regulator) and RpoN, which then activate the transcription of rpoS. The expression of RpoS is further enhanced via the signaling by Rrp2-RpoN as well as other regulators such as DsrABb. An increase in the level of RpoS leads to repression of glycerol metabolism genes and activation of the components of the chitobiose metabolic pathway, especially the chitobiose transporter gene, chbC. Expression of the chitobiose utilization pathway allows B. burgdorferi to utilize chitobiose shed from the peritrophic membrane which is formed after a blood meal as a source for GlcNAc, a precursor for cell wall synthesis. A switch from glycerol to chitobiose for utilization as the main carbon source allows the spirochete to multiply in numbers and completes the transmission cycle.
